EC 3.2.1.26: beta-fructofuranosidase (BRENDA) (part 2 of 22)
Reaction: raffinose + H2O = beta-D-fructofuranose + 6-O alpha-D-galactopyranosyl-alpha-D-glucopyranose

Protein (continued):
- further papers [Kim 2011, Kim 2010, Azodi 2011, Siemens 2011, Giraldo 2012, Ni 2012, Arez 2014, Deryabin 2014, Khandekar 2014, Srinivas 2014, Millan-Canongo 2014, Wang 2013b, Liao 2013, Giraldo 2014, Belaz 2015, Perez de los Santos 2016, Li 2017a, Yuivar 2017, Li 2017b, Lincoln 2017, de Almeida 2018a, Soares 2019, Chand Bhalla 2017, Rende 2017, Farhat 2016]
- further papers [Bergareche 2018, Barbosa 2018, Nadeem 2015, Matei 2017, de Almeida 2018b]
- 2 invertases: I and II; Avena sativa [Pressey 1980]
- ATCC 15697; Bifidobacterium longum subsp. infantis [Warchol 2002]
- ATCC 20524; Aureobasidium sp. [Hayashi 1992]
- ATCC 20611; Aspergillus niger [Hirayama 1989]
- ATCC 4412; Azotobacter chroococcum [De la Vega 1991]
- Batsch var. vulgaris Maxim. Hakuto; Prunus persica [Moriguchi 1991]
- CRL 1100; Limosilactobacillus reuteri, Limosilactobacillus reuteri CRL 1100 [Cuezzo de Gines 2000]
- Chardonnay, Champagne; Vitis vinifera [Jegou 2009]
- Coker312; Gossypium hirsutum [Wang 2016]
- DSM 4359; Thermotoga neapolitana [Dipasquale 2009]
- IAM 5009; Fusarium oxysporum, Fusarium oxysporum IAM 5009 [Onodera 1979]
- IFO 4476; Athelia rolfsii [Sato 1976]
- Jerusalem artichoke; Helianthus tuberosus [Szarka 2008]
- L. cv. Josef; Triticum aestivum [Koenigshofer 2015]
- MSB8; Thermotoga maritima, Thermotoga maritima MSB8 / DSM 3109 / ATCC 43589 [Liebl 1998]
- TIT-KJ1; Aspergillus japonicus, Aspergillus japonicus TIT-KJ1 [Duan 1993]
- Tainong No.1; Mangifera indica [Li 2018]
- Thunb. cv. Nellie White; Lilium longiflorum [Miller 1994]
- acid invertase and neutral invertase; Saccharum officinarum [del Rosario 1977]
- alkaline invertase and various typs of acid invertase; Beta vulgaris [Masuda 1988]
- cultivar Coker 315; Gossypium hirsutum [Wang 2012]
- cultivar Starkrimson; Malus domestica [Pan 2006]
- cultivars Karaka and 1021/1 and; Solanum tuberosum [McKenzie 2013]
- cv. SNN; Nicotiana tabacum [Rausch 2004]
- cv. Tenshin; Allium cepa [Benkeblia 2004]
- desert and oasis flies studied, male and female, Neot Hakikar (oasis), Jordan Valley spring (wet), Kfar Adumim starved (arid), Jordan Valley autumn (arid); Phlebotomus papatasi [Jacobson 2007]
- extracellular invertase and intracellular invertase; Saccharomyces cerevisiae [Goldstein 1975, Gascon 1968b]
- gene Irv2; Zea mays [Roitsch 2004]
- isozymes alkaline and acid invertases, i.e. IT I and IT II; Phyllostachys edulis [Liu 2006]
- salt sensitive cultivar CP 77-400; Saccharum officinarum [Hussain 2009]
- several cell-wall invertase isozymes encoded by genes CIN1-9, the vacuolar isozymes are encoded by genes VIN; Oryza sativa [Ji 2005]
- strain DSM 2404; Aureobasidium pullulans [Yoshikawa 2007]
- strains ATCC 20611 and IPT-615; Aspergillus niger [Fernandez 2007]
- two isozymes from cell wall and soluble fraction; Malus domestica [Pan 2005a]
- var. Moneymaker wild-type and with silenced leaf isoforms of cw-Inv, interaction with Xanthomonas campestris pv vesicatoria infection; Solanum lycopersicum [Kocal 2008]
- var. sojae; Phytophthora megasperma [West 1980]
- wild-type strain NIAB 280, and its derivative the catabolite-derepressed mutant strain M125; Aspergillus niger [Rajoka 2005]
- wild-type strains and several mutant ird strains, overview; Schizosaccharomyces pombe [Kig 2005]
- x grandidentata; Populus alba [Canam 2008]
- A0A089N0W4 (copper tolerant population); Elsholtzia haichowensis [Liu 2015]
- AGOS_AFR529W (Q752P4) (synonym Eremothecium gossypii); Eremothecium gossypii, Eremothecium gossypii ATCC 10895 [Aguiar 2014]
- alr1521 (Q8YWS9); Nostoc sp. PCC 7120 = FACHB-418 [Xie 2016]
- alr1521 (Q8YWS9), alr0819 (Q8YYM9); Nostoc sp. PCC 7120 = FACHB-418 [Xie 2018]
- B2MV46 (cultivar Kufri Chipsona-1); Solanum tuberosum [Kumari 2013]
- B5U78_03730;CE169_09530;DWV23_02165;DWV59_08965;DXC63_04880;DXC85_10215;GBC97_07305;GBI83_00975;GBI87_04425;GBK08_07415;KSW34_10515 (A2TLS9); Bifidobacterium longum [Bujacz 2011]
- bfrA (O33833); Thermotoga maritima, Thermotoga maritima MSB8 / DSM 3109 / ATCC 43589 [Alberto 2006, Alberto 2004]
- BmSuc1 (B2DD57); Bombyx mori [Guo 2018]
- C0LIF8 (uncultured bacterium); uncultured bacterium [Du 2010]
- C4PBL7; Gossypium hirsutum [Wang 2010]
- C7DY48 (fragment; (L.) Wilczek); Vigna radiata [Maiti 2011]
- CIN1 (A2X5P7), CIN2 (Q01IS7), CIN3 (Q01IS8) (CIN1 (A2X5P7): OsCIN1; Minghui 86; CIN2 (Q01IS7): OsCIN2; Minghui 86; CIN3 (Q01IS8): OsCIN3; Minghui 86); Oryza sativa [Wang 2008]
- CIN1 (Q42691) (CIN1; red goosefoot, or pig weed); Oxybasis rubra [von Schweinichen 2005]
- CINV1 (Q9LQF2) (ecotype Columbia); Arabidopsis thaliana [Gao 2014]
- Cwinv1 (I1ZBQ8), Vinv1 (I1ZBQ9) (Cwinv1 (I1ZBQ8): isoform Cwinv-1 isoform; variant Azul; Vinv1 (I1ZBQ9): isoform Vinv-1 isoform; variant Azul); Agave tequilana [Cortes-Romero 2012]
- CWINV1 (Q43866); Arabidopsis thaliana [Hothorn 2010]
- CWINV4 (Q8W413); Arabidopsis thaliana [Ruhlmann 2010]
- F1CGX0; uncultured bacterium [Du 2013]
- Ibbfruct1 (Q9ZTX2) (L. cv. Tainong 57); Ipomoea batatas [Huang 2003]
- Ibbfruct3 (Q94C05), fruct2 (Q94C06) (Ibbfruct3 (Q94C05): isozyme lbbetafruct3; cv. Tainong 57; fruct2 (Q94C06): isozyme lbbetafruct2; cv. Tainong 57); Ipomoea batatas [Wang 2005]
- INU1 (P28999); Kluyveromyces marxianus, Kluyveromyces marxianus M15 [Nadeem 2015]
- INV (B8YJM2) (strain ATCC MYA-131); Phaffia rhodozyma [Linde 2009]
- INV (P24133); Schwanniomyces occidentalis [Polo 2009, Nadeem 2015]
- INV1 (P40912); Wickerhamomyces anomalus [Yuivar 2017]
- inv1 (Q2PCS4) (precursor); Uromyces viciae-fabae [Voegele 2006]
- inv1 (Q684K1) (isoform INV2; inv1 (Q684K1): isoform INV1); Lotus japonicus [Welham 2009]
- IVR1 (P49175); Zea mays [Fotopoulos 2005]
- IVR1 (P49175) (F-2 genotype, gene Ivr2 encoding the vacuolar isozyme); Zea mays [Trouverie 2004]
- K4P5F3, K4P7S0; Elsholtzia haichowensis [Xu 2015]
- LBRM_23_0990 (A4HCW0); Leishmania braziliensis [Belaz 2015]
- LIN5 (P93199), LIN7 (Q8L4N2); Solanum lycopersicum [Li 2012]
- LMJF_23_0880 (Q4QB75); Leishmania major [Belaz 2015]
- Ntbfruc1 (Q43799); Nicotiana tabacum [Fotopoulos 2005]
- O81083; Allium cepa [Altenbach 2009]
- Q2XQ19, Q2XQ20, Q2XQ21 (Q2XQ19: isozyme betafruct3; three isozymes betafruct1-3; Q2XQ20: isozyme betafruct2; three isozymes betafruct1-3; Q2XQ21: isozyme betafruct1; three isozymes betafruct1-3); Bambusa oldhamii [Hsieh 2006]
- Q564C7 (gene cscA, strain DSM 10140); Bifidobacterium animalis subsp. lactis [Janer 2004]
- Q8L897; Pisum sativum [Fotopoulos 2005]
- Q9SBI2; Zea mays [Bergareche 2018]
- sacA (Q65DN5); Bacillus licheniformis, Bacillus licheniformis ATCC 14580 [Mera 2019]
- SUC2 (P00724); Saccharomyces cerevisiae, Saccharomyces cerevisiae ATCC 204508 [Wang 2013a, Sainz-Polo 2013, Sun 2016]
- SucB (Q0ZR36) (putative intracellular invertase); Aspergillus niger [Goosen 2007]
- TIV1 (P29000); Solanum lycopersicum [Fotopoulos 2005, Reca 2008]
- TIV1 (P29000) (cultivar Red Moneymaker); Solanum lycopersicum [Tauzin 2014]
- VINV3 (I0CL56), VINV2 (I0CL57), VINV1 (J9TNQ9) (VINV3 (I0CL56): isoform VINV3; cultivar SC8; VINV2 (I0CL57): isoform VINV2; cultivar SC8; VINV1 (J9TNQ9): isoform VINV1; cultivar SC8); Manihot esculenta [Yao 2014]
- Wiv-1 (O82119) (isoform LIN6); Solanum lycopersicum [Proels 2009]

References:
[Duan 1993] Duan, K.J.; Sheu, D.C.; Chen, J.S. Purification and characterization of beta-fructofuranosidase from Aspergillus japonicus TIT-KJ1 (1993), Biosci. Biotechnol. Biochem., 57, 1811-1815.
[Goldstein 1975] Goldstein, A.; Lampen, J.O. beta-D-Fructofuranoside fructohydrolase from yeast (1975), Methods Enzymol., 42C, 504-511.
[Hirayama 1989] Hirayama, M.; Sumi, N.; Hidaka, H. Purification and properties of a fructooligosacharide-producing beta-fructofuranosidase from Aspergillus niger ATCC 20611 (1989), Agric. Biol. Chem., 53, 667-673.
[Gascon 1968b] Gascon, S.; Neumann, N.P.; Lampen, J.O. Comparative study of the properties of the purified internal and external invertases from yeast (1968), J. Biol. Chem., 243, 1573-1577.
[del Rosario 1977] del Rosario, E.J.; Santisopasri, V. Characterization and inhibition of invertases in sugar cane juice (1977), Phytochemistry, 16, 443-445.
[Sato 1976] Sato, M.; Kaji, A. An acid- and heat-stable beta-fructofuranosidase from Corticium rolfsii (1976), Agric. Biol. Chem., 40, 2107-2108.
[Onodera 1979] Onodera, K.; Maruyama, Y. Purification and crystallization of invertases from Fusarium oxysporum (1979), J. Gen. Appl. Microbiol., 25, 335-337.
[West 1980] West, C.; Wade, M.; McMillan III, C.; Albersheim, P. Purification and properties of invertases extractable from Phytophthora megasperma var. sojae mycelia (1980), Arch. Biochem. Biophys., 201, 25-35.
[Pressey 1980] Pressey, R.; Avants, J.K. Invertases in oat seedlings (1980), Plant Physiol., 65, 135-140.
[Masuda 1988] Masuda, H.; Takahashi, T.; Sugawara, S. Acid and alkaline invertases in suspension cultures of sugar beet cells (1988), Plant Physiol., 86, 312-317.
[Cuezzo de Gines 2000] Cuezzo de Gines, S.; Maldonado, M.C.; Font de Valdez, G. Purification and characterization of invertase from Lactobacillus reuteri CRL 1100 (2000), Curr. Microbiol., 40, 181-184.
[Liebl 1998] Liebl, W.; Brem, D.; Gotschlich, A. Analysis of the gene for beta-fructosidase (invertase, inulinase) of the hyperthermophilic bacterium Thermotoga maritima, and characterization of the enzyme expressed in Escherichia coli (1998), Appl. Microbiol. Biotechnol., 50, 55-64.
[Moriguchi 1991] Moriguchi, T.; Sanada, T.; Yamaki, S. Properties of acid invertase purified from peach fruits (1991), Phytochemistry, 30, 95-97.
[Hayashi 1992] Hayashi, S.; Shimokawa, Y.; Tubouchi, M.; Takasaki, Y.; Imada, K. Properties of the deglycosylated beta-fructofuranosidase P-2 from Aureobasidium sp. ATCC 20524 (1992), J. Ind. Microbiol., 10, 191-194.
[Miller 1994] Miller, W.B.; Ranwala, A.P. Characterization and localization of three soluble invertase forms from Lilium longiflorum flower buds (1994), Physiol. Plant., 92, 247-253.
[De la Vega 1991] De la Vega, M.G.; Cejudo, F.J.; Paneque, A. Purification and properties of an extracellular invertase from Azotobacter chroococcum (1991), Enzyme Microb. Technol., 13, 267-271.
[Huang 2003] Huang, W.C.; Wang, A.Y.; Wang, L.T.; Sung, H.Y. Expression and characterization of sweet potato invertase in Pichia pastoris (2003), J. Agric. Food Chem., 51, 1494-1499.
[Warchol 2002] Warchol, M.; Perrin, S.; Grill, J.P.; Schneider, F. Characterization of a purified beta-fructofuranosidase from Bifidobacterium infantis ATCC 15697 (2002), Lett. Appl. Microbiol., 35, 462-467.
[Alberto 2006] Alberto, F.; Jordi, E.; Henrissat, B.; Czjzek, M. Crystal structure of inactivated Thermotoga maritima invertase in complex with the trisaccharide substrate raffinose (2006), Biochem. J., 395, 457-462.
[Rausch 2004] Rausch, T.; Greiner, S. Plant protein inhibitors of invertases (2004), Biochim. Biophys. Acta, 1696, 253-261.
[Kig 2005] Kig, C.; Turkel, S.; Temizkan, G. Isolation and characterization of glucose derepressed invertase mutants from Schizosaccharomyces pombe (2005), Biosci. Biotechnol. Biochem., 69, 2475-2478.
[Liu 2006] Liu, C.; Huang, L.; Chang, C.; Sung, H. Purification and characterization of soluble invertases from suspension-cultured bamboo (Bambusa edulis) cells (2006), Food Chem., 96, 621-631.
[Benkeblia 2004] Benkeblia, N.; Onodera, S.; Yoshihira, T.; Kosaka, S.; Shiomi, N. Effect of temperature on soluble invertase activity, and glucose, fructose and sucrose status of onion bulbs (Allium cepa) in store (2004), Int. J. Food Sci. Nutr., 55, 325-331.
[Wang 2005] Wang, L.T.; Wang, A.Y.; Hsieh, C.W.; Chen, C.Y.; Sung, H.Y. Vacuolar invertases in sweet potato: molecular cloning, characterization, and analysis of gene expression (2005), J. Agric. Food Chem., 53, 3672-3678.
[Hsieh 2006] Hsieh, C.W.; Liu, L.K.; Yeh, S.H.; Chen, C.F.; Lin, H.I.; Sung, H.Y.; Wang, A.Y. Molecular cloning and functional identification of invertase isozymes from green bamboo Bambusa oldhamii (2006), J. Agric. Food Chem., 54, 3101-3107.
[Alberto 2004] Alberto, F.; Bignon, C.; Sulzenbacher, G.; Henrissat, B.; Czjzek, M. The three-dimensional structure of invertase (beta-fructosidase) from Thermotoga maritima reveals a bimodular arrangement and an evolutionary relationship between retaining and inverting glycosidases (2004), J. Biol. Chem., 279, 18903-18910.
[Fotopoulos 2005] Fotopoulos, V. Plant invertases: structure, function and regulation of a diverse enzyme family (2005), J. Biol. Res., 4, 127-137.
[Pan 2005a] Pan, Q.; Zou, K.; Peng, C.; Wang, X.; Zhang, D. Purification, biochemical and immunological characterization of acid invertases from apple fruit (2005), J. Integr. Plant Biol., 47, 50-59.
[von Schweinichen 2005] von Schweinichen, C.; Buettner, M. Expression of a plant cell wall invertase in roots of Arabidopsis leads to early flowering and an increase in whole plant biomass (2005), Plant Biol., 7, 469-475.
[Ji 2005] Ji, X.M.; Raveendran, M.; Oane, R.; Ismail, A.; Lafitte, R.; Bruskiewich, R.; Cheng, S.H.; Bennett, J. Tissue-specific expression and drought responsiveness of cell-wall invertase genes of rice at flowering (2005), Plant Mol. Biol., 59, 945-964.
[Trouverie 2004] Trouverie, J.; Chateau-Joubert, S.; Thevenot, C.; Jacquemot, M.P.; Prioul, J.L. Regulation of vacuolar invertase by abscisic acid or glucose in leaves and roots from maize plantlets (2004), Planta, 219, 894-905.
[Janer 2004] Janer, C.; Rohr, L.M.; Pelaez, C.; Laloi, M.; Cleusix, V.; Requena, T.; Meile, L. Hydrolysis of oligofructoses by the recombinant beta-fructofuranosidase from Bifidobacterium lactis (2004), Syst. Appl. Microbiol., 27, 279-285.
[Roitsch 2004] Roitsch, T.; Gonzalez, M.C. Function and regulation of plant invertases: sweet sensations (2004), Trends Plant Sci., 9, 606-613.
[Rajoka 2005] Rajoka, M.I.; Yasmeen, A. Improved productivity of beta-fructofuranosidase by a derepressed mutant of Aspergillus niger from conventional and non-conventional substrates (2005), World J. Microbiol. Biotechnol., 21, 471-478.
[Fernandez 2007] Fernandez, R.C.; Ottoni, C.A.; da Silva, E.S.; Matsubara, R.M.; Carter, J.M.; Magossi, L.R.; Wada, M.A.; de Andrade Rodrigues, M.F.; Maresma, B.G.; Maiorano, A.E. Screening of beta-fructofuranosidase-producing microorganisms and effect of pH and temperature on enzymatic rate (2007), Appl. Microbiol. Biotechnol., 75, 87-93.
[Goosen 2007] Goosen, C.; Yuan, X.L.; van Munster, J.M.; Ram, A.F.; van der Maarel, M.J.; Dijkhuizen, L. Molecular and biochemical characterization of a novel intracellular invertase from Aspergillus niger with transfructosylating activity (2007), Eukaryot. Cell, 6, 674-681.
[Jacobson 2007] Jacobson, R.L.; Studentsky, L.; Schlein, Y. Glycolytic and chitinolytic activities of Phlebotomus papatasi (Diptera: Psychodidae) from diverse ecological habitats (2007), Folia Parasitol., 54, 301-309.
[Yoshikawa 2007] Yoshikawa, J.; Amachi, S.; Shinoyama, H.; Fujii, T. Purification and some properties of beta-fructofuranosidase I formed by Aureobasidium pullulans DSM 2404 (2007), J. Biosci. Bioeng., 103, 491-493.
[Pan 2006] Pan, Q.; Yu, X.; Zhang, N.; Zou, X.; Peng, C.; Wang, X.; Zou, K.; Zhang, D. Activity, but not expression, of soluble and cell wall-bound acid invertases is induced by abscisic acid in developing apple fruit (2006), J. Integr. Plant Biol., 48, 536-549.
[Voegele 2006] Voegele, R.T.; Wirsel, S.; Moell, U.; Lechner, M.; Mendgen, K. Cloning and characterization of a novel invertase from the obligate biotroph Uromyces fabae and analysis of expression patterns of host and pathogen invertases in the course of infection (2006), Mol. Plant Microbe Interact., 19, 625-634.
[Jegou 2009] Jegou, S.; Conreux, A.; Villaume, S.; Hovasse, A.; Schaeffer, C.; Cilindre, C.; Van Dorsselaer, A.; Jeandet, P. One step purification of the grape vacuolar invertase (2009), Anal. Chim. Acta, 638, 75-78.
[Linde 2009] Linde, D.; Macias, I.; Fernandez-Arrojo, L.; Plou, F.J.; Jimenez, A.; Fernandez-Lobato, M. Molecular and biochemical characterization of a beta-fructofuranosidase from Xanthophyllomyces dendrorhous (2009), Appl. Environ. Microbiol., 75, 1065-1073.
[Reca 2008] Reca, I.B.; Brutus, A.; DAvino, R.; Villard, C.; Bellincampi, D.; Giardina, T. Molecular cloning, expression and characterization of a novel apoplastic invertase inhibitor from tomato (Solanum lycopersicum) and its use to purify a vacuolar invertase (2008), Biochimie, 90, 1611-1623.
[Wang 2008] Wang, Y.Q.; Wei, X.L.; Xu, H.L.; Chai, C.L.; Meng, K.; Zhai, H.L.; Sun, A.J.; Peng, Y.G.; Wu, B.; Xiao, G.F.; Zhu, Z. Cell-wall invertases from rice are differentially expressed in Caryopsis during the grain filling stage (2008), J. Integr. Plant Biol., 50, 466-474.
[Altenbach 2009] Altenbach, D.; Rudino-Pinera, E.; Olvera, C.; Boller, T.; Wiemken, A.; Ritsema, T. An acceptor-substrate binding site determining glycosyl transfer emerges from mutant analysis of a plant vacuolar invertase and a fructosyltransferase (2009), Plant Mol. Biol., 69, 47-56.
[Hussain 2009] Hussain, A.; Rashid, M.H.; Perveen, R.; Ashraf, M. Purification, kinetic and thermodynamic characterization of soluble acid invertase from sugarcane (Saccharum officinarum L.) (2009), Plant Physiol. Biochem., 47, 188-194.
[Kocal 2008] Kocal, N.; Sonnewald, U.; Sonnewald, S. Cell wall-bound invertase limits sucrose export and is involved in symptom development and inhibition of photosynthesis during compatible interaction between tomato and Xanthomonas campestris pv vesicatoria (2008), Plant Physiol., 148, 1523-1536.
[Szarka 2008] Szarka, A.; Horemans, N.; Passarella, S.; Tarcsay, A.; Orsi, F.; Salgo, A.; Banhegyi, G. Demonstration of an intramitochondrial invertase activity and the corresponding sugar transporters of the inner mitochondrial membrane in Jerusalem artichoke (Helianthus tuberosus L.) tubers (2008), Planta, 228, 765-775.
[Canam 2008] Canam, T.; Mak, S.W.; Mansfield, S.D. Spatial and temporal expression profiling of cell-wall invertase genes during early development in hybrid poplar (2008), Tree Physiol., 28, 1059-1067.
[Polo 2009] Polo, A.; Alvaro-Benito, M.; Fernandez-Lobato, M.; Sanz-Aparicio, J. Crystallization and preliminary X-ray diffraction analysis of the fructofuranosidase from Schwanniomyces occidentalis (2009), Acta Crystallogr. Sect. F, 65, 1162-1165.
[Dipasquale 2009] Dipasquale, L.; Gambacorta, A.; Siciliano, R.A.; Mazzeo, M.F.; Lama, L. Purification and biochemical characterization of a native invertase from the hydrogen-producing Thermotoga neapolitana (DSM 4359) (2009), Extremophiles, 13, 345-354.
[Proels 2009] Proels, R.K.; Roitsch, T. Extracellular invertase LIN6 of tomato: a pivotal enzyme for integration of metabolic, hormonal, and stress signals is regulated by a diurnal rhythm (2009), J. Exp. Bot., 60, 1555-1567.
[Welham 2009] Welham, T.; Pike, J.; Horst, I.; Flemetakis, E.; Katinakis, P.; Kaneko, T.; Sato, S.; Tabata, S.; Perry, J.; Parniske, M.; Wang, T.L. A cytosolic invertase is required for normal growth and cell development in the model legume, Lotus japonicus (2009), J. Exp. Bot., 60, 3353-3365.
[Ruhlmann 2010] Ruhlmann, J.M.; Kram, B.W.; Carter, C.J. CELL WALL INVERTASE 4 is required for nectar production in Arabidopsis (2010), J. Exp. Bot., 61, 395-404.
[Bujacz 2011] Bujacz, A.; Jedrzejczak-Krzepkowska, M.; Bielecki, S.; Redzynia, I.; Bujacz, G. Crystal structures of the apo form of beta-fructofuranosidase from Bifidobacterium longum and its complex with fructose (2011), FEBS J., 278, 1728-1744.
[Kim 2011] Kim, D.; Lee, G.; Chang, M.; Park, J.; Chung, Y.; Lee, S.; Lee, T.K. Purification and biochemical characterization of insoluble acid invertase (INAC-INV) from pea seedlings (2011), J. Agric. Food Chem., 59, 11228-11233.
[Kim 2010] Kim, D.; Park, S.Y.; Chung, Y.; Park, J.; Lee, S.; Lee, T.K. Biochemical characterization of soluble acid and alkaline invertases from shoots of etiolated pea seedlings (2010), J. Integr. Plant Biol., 52, 536-548.
[Azodi 2011] Azodi, M.; Falamaki, C.; Mohsenifar, A. Sucrose hydrolysis by invertase immobilized on functionalized porous silicon (2011), J. Mol. Catal. B, 69, 154-160.
[Siemens 2011] Siemens, J.; Gonzalez, M.C.; Wolf, S.; Hofmann, C.; Greiner, S.; DU, Y.; Rausch, T.; Roitsch, T.; Ludwig-Mueller, J. Extracellular invertase is involved in the regulation of clubroot disease in Arabidopsis thaliana (2011), Mol. Plant Pathol., 12, 247-262.
[Maiti 2011] Maiti, S.; Kundu, S.; Chakraborty, D.; Paul, S.; Sengupta, S.; Das, K.; Pal, A. Developmentally regulated temporal expression and differential acid invertase activity in differentiating cotyledonary explants of mungbean [Vigna radiata (L.) Wilczek] (2011), Plant Cell Tissue Organ Cult., 107, 417-425.
[Wang 2010] Wang, L.; Li, X.R.; Lian, H.; Ni, D.A.; He, Y.K.; Chen, X.Y.; Ruan, Y.L. Evidence that high activity of vacuolar invertase is required for cotton fiber and Arabidopsis root elongation through osmotic dependent and independent pathways, respectively (2010), Plant Physiol., 154, 744-756.
[Hothorn 2010] Hothorn, M.; Van den Ende, W.; Lammens, W.; Rybin, V.; Scheffzek, K. Structural insights into the pH-controlled targeting of plant cell-wall invertase by a specific inhibitor protein (2010), Proc. Natl. Acad. Sci. USA, 107, 17427-17432.
[Du 2010] Du, L.; Pang, H.; Hu, Y.; Wei, Y.; Huang, R. Expression and characterization in E. coli of a neutral invertase from a metagenomic library (2010), World J. Microbiol. Biotechnol., 26, 419-428.
[Giraldo 2012] Giraldo, M.; da Silva, T.; Salvato, F.; Terenzi, H.; Jorge, J.; Guimaraes, L. Thermostable invertases from Paecylomyces variotii produced under submerged and solid-state fermentation using agroindustrial residues (2012), World J. Microbiol. Biotechnol., 28, 463.
[Cortes-Romero 2012] Cortes-Romero, C.; Martinez-Hernandez, A.; Mellado-Mojica, E.; Lopez, M.G.; Simpson, J. Molecular and functional characterization of novel fructosyltransferases and invertases from Agave tequilana (2012), PLoS ONE, 7, e35878.
[Ni 2012] Ni, D. Role of vacuolar invertase in regulating Arabidopsis stomatal opening (2012), Acta Physiol. Plant., 34, 2449-2452.
[Kumari 2013] Kumari, V.; Das, N. Vacuolar invertases in potato (Solanum tuberosum L.): Molecular cloning, characterization, sequence comparison, and analysis of gene expression in the cultivars (2013), Acta Physiol. Plant., 35, 2055-2068.
[Arez 2014] Arez, B.F.; Alves, L.; Paixao, S.M. Production and characterization of a novel yeast extracellular invertase activity towards improved dibenzothiophene biodesulfurization (2014), Appl. Biochem. Biotechnol., 174, 2048-2057.
[Wang 2013a] Wang, S.A.; Li, F.L. Invertase SUC2 Is the key hydrolase for inulin degradation in Saccharomyces cerevisiae (2013), Appl. Environ. Microbiol., 79, 403-406.
[Tauzin 2014] Tauzin, A.S.; Sulzenbacher, G.; Lafond, M.; Desseaux, V.; Reca, I.B.; Perrier, J.; Bellincampi, D.; Fourquet, P.; Leveque, C.; Giardina, T. Functional characterization of a vacuolar invertase from Solanum lycopersicum: post-translational regulation by N-glycosylation and a proteinaceous inhibitor (2014), Biochimie, 101, 39-49.
[Deryabin 2014] Deryabin, A.; Berdichevets, I.; Burakhanova, E.; Trunova, T. Characteristics of extracellular invertase of Saccharomyces cerevisiae in heterologous expression of the suc2 gene in Solanum tuberosum plants (2014), Biol. Bull., 41, 24-30.
[Khandekar 2014] Khandekar, D.C.; Palai, T.; Agarwal, A.; Bhattacharya, P.K. Kinetics of sucrose conversion to fructo-oligosaccharides using enzyme (invertase) under free condition (2014), Bioprocess Biosyst. Eng., 37, 2529-2537.
[Srinivas 2014] Srinivas, S.; Tiku, P. Reaction kinetics of the invertase from yeast (S. cerevisiae) (2014), Food Biophys., 9, 179-183.
[Sainz-Polo 2013] Sainz-Polo, M.A.; Ramirez-Escudero, M.; Lafraya, A.; Gonzalez, B.; Marin-Navarro, J.; Polaina, J.; Sanz-Aparicio, J. Three-dimensional structure of Saccharomyces invertase: role of a non-catalytic domain in oligomerization and substrate specificity (2013), J. Biol. Chem., 288, 9755-9766.
[Millan-Canongo 2014] Millan-Canongo, C.; Orona-Tamayo, D.; Heil, M. Phloem sugar flux and jasmonic acid-responsive cell wall invertase control extrafloral nectar secretion in Ricinus communis (2014), J. Chem. Ecol., 40, 760-769.
[Li 2012] Li, Z.; Palmer, W.; Martin, A.; Wang, R.; Rainsford, F.; Jin, Y.; Patrick, J.; Yang, Y.; Ruan, Y. High invertase activity in tomato reproductive organs correlates with enhanced sucrose import into, and heat tolerance of, young fruit (2012), J. Exp. Bot., 63, 1155-1166.
[Aguiar 2014] Aguiar, T.Q.; Dinis, C.; Magalhaes, F.; Oliveira, C.; Wiebe, M.G.; Penttilae, M.; Domingues, L. Molecular and functional characterization of an invertase secreted by Ashbya gossypii (2014), Mol. Biotechnol., 56, 524-534.
[Yao 2014] Yao, Y.; Wu, X.H.; Geng, M.T.; Li, R.M.; Liu, J.; Hu, X.W.; Guo, J.C. Cloning, 3D modeling and expression analysis of three vacuolar invertase genes from cassava (Manihot esculenta Crantz) (2014), Molecules, 19, 6228-6245.
[McKenzie 2013] McKenzie, M.J.; Chen, R.K.; Harris, J.C.; Ashworth, M.J.; Brummell, D.A. Post-translational regulation of acid invertase activity by vacuolar invertase inhibitor affects resistance to cold-induced sweetening of potato tubers (2013), Plant Cell Environ., 36, 176-185.
[Gao 2014] Gao, J.; van Kleeff, P.J.; Oecking, C.; Li, K.W.; Erban, A.; Kopka, J.; Hincha, D.K.; de Boer, A.H. Light modulated activity of root alkaline/neutral invertase involves the interaction with 14-3-3 proteins (2014), Plant J., 80, 785-796.
[Wang 2012] Wang, L.; Ruan, Y.L. New insights into roles of cell wall invertase in early seed development revealed by comprehensive spatial and temporal expression patterns of GhCWIN1 in cotton (2012), Plant Physiol., 160, 777-787.
[Wang 2013b] Wang, L.; Liao, S.; Ruan, Y.L. Cell wall invertase as a regulator in determining sequential development of endosperm and embryo through glucose signaling early in seed development (2013), Plant Signal. Behav., 8, e22722.
[Du 2013] Du, L.; Pang, H.; Wang, Z.; Lu, J.; Wei, Y.; Huang, R. Characterization of an invertase with pH tolerance and truncation of its N-terminal to shift optimum activity toward neutral pH (2013), PLoS ONE, 8, e62306.
[Liao 2013] Liao, X.; Fang, W.; Lin, L.; Lu, H.L.; St Leger, R.J. Metarhizium robertsii produces an extracellular invertase (MrINV) that plays a pivotal role in rhizospheric interactions and root colonization (2013), PLoS ONE, 8, e78118.
[Giraldo 2014] Giraldo, M.A.; Goncalves, H.B.; Furriel, R.d.o.s..P.; Jorge, J.A.; Guimaraes, L.H. Characterization of the co-purified invertase and beta-glucosidase of a multifunctional extract from Aspergillus terreus (2014), World J. Microbiol. Biotechnol., 30, 1501-1510.
[Mera 2019] Mera, A.; de Lima, M.Z.T.; Bernardes, A.; Garcia, W.; Muniz, J.R.C. Low-resolution structure, oligomerization and its role on the enzymatic activity of a sucrose-6-phosphate hydrolase from Bacillus licheniformis (2019), Amino Acids, 51, 599-610 .
[Liu 2015] Liu, C.; Xu, Z.; Cai, S.; Zhang, L.; Xiong, Z. cDNA cloning, heterologous expression and characterization of a cell wall invertase from copper tolerant population of Elsholtzia haichowensis (2015), Biologia, 70, 1063-1069 .
[Belaz 2015] Belaz, S.; Rattier, T.; Lafite, P.; Moreau, P.; Routier, F.H.; Robert-Gangneux, F.; Gangneux, J.P.; Daniellou, R. Identification, biochemical characterization, and in-vivo expression of the intracellular invertase BfrA from the pathogenic parasite Leishmania major (2015), Carbohydr. Res., 415, 31-38 .
[Perez de los Santos 2016] Perez de los Santos, A.I.; Cayetano-Cruz, M.; Gutierrez-Anton, M.; Santiago-Hernandez, A.; Plascencia-Espinosa, M.; Farres, A.; Hidalgo-Lara, M.E. Improvement of catalytical properties of two invertases highly tolerant to sucrose after expression in Pichia pastoris. Effect of glycosylation on enzyme properties (2016), Enzyme Microb. Technol., 83, 48-56 .
[Xie 2018] Xie, J.; Hu, H.X.; Cai, K.; Xia, L.Y.; Yang, F.; Jiang, Y.L.; Chen, Y.; Zhou, C.Z. Structural and enzymatic analyses of Anabaena heterocyst-specific alkaline invertase InvB (2018), FEBS Lett., 592, 1589-1601 .
[Li 2017a] Li, R.; Wang, Y.; Ling, J.; Liao, X. Effects of high pressure processing on activity and structure of soluble acid invertase in mango pulp, crude extract, purified form and model systems (2017), Food Chem., 231, 96-104 .
[Li 2018] Li, R.; Hou, Z.; Zou, H.; Wang, Y.; Liao, X. Inactivation kinetics, structural, and morphological modification of mango soluble acid invertase by high pressure processing combined with mild temperatures (2018), Food Res. Int., 105, 845-852 .
[Yuivar 2017] Yuivar, Y.; Barahona, S.; Alcaino, J.; Cifuentes, V.; Baeza, M. Biochemical and thermodynamical characterization of glucose oxidase, invertase, and alkaline phosphatase secreted by antarctic yeasts (2017), Front. Mol. Biosci., 4, 86 .
[Guo 2018] Guo, P.C.; Wang, Q.; Wang, Z.; Dong, Z.; He, H.; Zhao, P. Biochemical characterization and functional analysis of invertase Bmsuc1 from silkworm, Bombyx mori (2018), Int. J. Biol. Macromol., 107, 2334-2341 .
[Li 2017b] Li, R.; Li, J.; Liao, X.; Wang, Y. Purification and characterisation of soluble acid invertase from mango fruits (2017), Int. J. Food Sci. Technol., 52, 906-915 .
[Sun 2016] Sun, Z.; Du, Y.; Yang, F.; Wang, X.; Wang, Y.; Li, H.; Li, R.; Tang, W.; Li, X. Identification of an active-site residue in invertase SUC2 by mass spectrometry-based proteomics and site-directed mutagenesis (2016), Int. J. Mass Spectrom., 409, 9-15 .
[Lincoln 2017] Lincoln, L.; More, S.S. Bacterial invertases Occurrence, production, biochemical characterization, and significance of transfructosylation (2017), J. Basic Microbiol., 57, 803-813 .
[Xie 2016] Xie, J.; Cai, K.; Hu, H.X.; Jiang, Y.L.; Yang, F.; Hu, P.F.; Cao, D.D.; Li, W.F.; Chen, Y.; Zhou, C.Z. Structural analysis of the catalytic mechanism and substrate specificity of Anabaena akaline invertase InvA reveals a novel glucosidase (2016), J. Biol. Chem., 291, 25667-25677 .
[de Almeida 2018a] de Almeida, M.; Guimaraes, V.; Falkoski, D.; de Camargo, B.; Fontes-Santana, G.; Maitan-Alfenas, G.; de Rezende, S. Purification and characterization of an invertase and a transfructosylase from Aspergillus terreus (2018), J. Food Biochem., 42, e12551.
[Koenigshofer 2015] Koenigshofer, H.; Loeppert, H.G. Regulation of invertase activity in different root zones of wheat (Triticum aestivum L.) seedlings in the course of osmotic adjustment under water deficit conditions (2015), J. Plant Physiol., 183, 130-137 .
[Soares 2019] Soares, A.; Augusto, P.; Leite Junior, B.; Nogueira, C.; Vieira, Ã.; de Barros, F.; Stringheta, P.; Ramos, A. Ultrasound assisted enzymatic hydrolysis of sucrose catalyzed by invertase Investigation on substrate, enzyme and kinetics parameters (2019), LWT-Food Sci. Technol., 107, 164-170 .
[Chand Bhalla 2017] Chand Bhalla, T.; Bansul, B.; Thakur, N.; Savitr, S.; Thakur, N. Invertase of Saccharomyces cerevisiae SAA-612 production, characterization and application in synthesis of fructo-oligosaccharides (2017), LWT-Food Sci. Technol., 77, 178-185 .
[Rende 2017] Rende, U.; Wang, W.; Gandla, M.L.; Joensson, L.J.; Niittylae, T. Cytosolic invertase contributes to the supply of substrate for cellulose biosynthesis in developing wood (2017), New Phytol., 214, 796-807 .
[Farhat 2016] Farhat, N.; Smaoui, A.; Maurousset, L.; Porcheron, B.; Lemoine, R.; Abdelly, C.; Rabhi, M. Sulla carnosa modulates root invertase activity in response to the inhibition of long-distance sucrose transport under magnesium deficiency (2016), Plant Biol., 18, 1031-1037 .
[Xu 2015] Xu, Z.; Liu, C.; Cai, S.; Zhang, L.; Xiong, Z. Heterologous expression and comparative characterization of vacuolar invertases from Cu-tolerant and non-tolerant populations of Elsholtzia haichowensis (2015), Plant Cell Rep., 34, 1781-1790 .
[Wang 2016] Wang, L.; Ruan, Y.L. Critical roles of vacuolar invertase in floral organ development and male and female fertilities are revealed through characterization of GhVIN1-RNAi cotton plants (2016), Plant Physiol., 171, 405-423 .
[Bergareche 2018] Bergareche, D.; Royo, J.; Muniz, L.M.; Hueros, G. Cell wall invertase activity regulates the expression of the transfer cell-specific transcription factor ZmMRP-1 (2018), Planta, 247, 429-442 .
[Barbosa 2018] Barbosa, P.M.G.; de Morais, T.P.; de Andrade Silva, C.A.; da Silva Santos, F.R.; Garcia, N.F.L.; Fonseca, G.G.; Leite, R.S.R.; da Paz, M.F. Biochemical characterization and evaluation of invertases produced from Saccharomyces cerevisiae CAT-1 and Rhodotorula mucilaginosa for the production of fructooligosaccharides (2018), Prep. Biochem. Biotechnol., 48, 506-513 .
[Nadeem 2015] Nadeem, H.; Rashid, M.; Siddique, M.; Azeem, F.; Muzammil, S.; Javed, M.; Ali, M.; Rasul, I.; Riaz, M. Microbial invertases A review on kinetics, thermodynamics, physiochemical properties (2015), Process Biochem., 50, 1202-1210 .
[Matei 2017] Matei, G.; Matei, S.; Pele, M.; Dumitrescu, F.; Matei, A. Invertase production by fungi, characterization of enzyme activity and kinetic parameters (2017), Rev. Chim., 68, 2205-2208 .
[de Almeida 2018b] de Almeida, M.; Guimaraes, V.; Falkoski, D.; de Camargo, B.; Fontes-Santana, G.; Maitan-Alfenas, G.; de Rezende, S. Purification and characterization of an invertase and a transfructosylase from Aspergillus terreus (2018), J. Food Biochem., 42, e12551 .